Caption: Drug metabolism. A chemical compound that is administered orally is subjected to several metabolic pathways that can be subdivided into three phases. The liver is the main organ implicated in drug metabolism. The gastrointestinal tract (GIT) also takes part in the first two phases of drug metabolism. Phase I is characterized by oxidation reactions, which are mainly catalyzed by cytochrome P450 (CYP450) enzymes. Phase I transforms lipophilic drugs into soluble metabolites. Here, activation and inactivation of the drug can occur. In addition, toxic by-products can also be generated through this process. Phase II is known as the detoxification pathway. This phase implicates the conjugation of phase I–derived metabolites via UDP-glucuronosyltransferases (UGTs), resulting in formation of highly soluble metabolites. These hydrophilic metabolites can then be eliminated from the body during phase III.
Paper: Emulating the gut–liver axis: Dissecting the microbiome's effect on drug metabolism using multiorgan-on-chip models. Mara Lucchetti, et al. Curr Opin Endocr Metab Res. 2021 Jun;18:94-101. PMC8246515, F3
Pathway figure: Emulating the gut–liver axis: Dissecting the microbiome's effect on drug metabolism using multiorgan-on-chip models
